RHEA:16025: anthocyanin 6''-O-malonyltransferase

Enzyme classification: EC 2.3.1.171, anthocyanin 6''-O-malonyltransferase
Equation: an anthocyanidin 3-O-beta-D-glucoside + malonyl-CoA = an anthocyanidin 3-O-(6-O-malonyl-beta-D-glucoside) + CoA
Left side:
- an anthocyanidin 3-O-beta-D-glucoside [anthocyanidin 3-O-β-D-glucoside]: CHEBI:16307; formula C21H19O10R2, charge 1; SMILES *c1cc(-c2[o+]c3cc(O)cc(O)c3cc2O[C@@H]2O[C@H](CO)[C@@H](O)[C@H](O)[C@H]2O)cc([1*])c1O
- malonyl-CoA [malonyl-CoA(5−)]: CHEBI:57384; formula C24H33N7O19P3S, charge -5; SMILES CC(C)(COP(=O)([O-])OP(=O)([O-])OC[C@H]1O[C@@H](n2cnc3c(N)ncnc32)[C@H](O)[C@@H]1OP(=O)([O-])[O-])[C@@H](O)C(=O)NCCC(=O)NCCSC(=O)CC(=O)[O-]
Right side:
- an anthocyanidin 3-O-(6-O-malonyl-beta-D-glucoside) [anthocyanidin 3-O-(6-O-malonyl-β-D-glucoside) betaine]: CHEBI:84163; formula C24H20O13R2, charge 0; SMILES *c1cc(-c2[o+]c3cc(O)cc(O)c3cc2O[C@@H]2O[C@H](COC(=O)CC(=O)[O-])[C@@H](O)[C@H](O)[C@H]2O)cc(*)c1O
- CoA [coenzyme A(4−)]: CHEBI:57287; formula C21H32N7O16P3S, charge -4; SMILES CC(C)(COP(=O)([O-])OP(=O)([O-])OC[C@H]1O[C@@H](n2cnc3c(N)ncnc32)[C@H](O)[C@@H]1OP(=O)([O-])[O-])[C@@H](O)C(=O)NCCC(=O)NCCS
Reaction SMILES (left to right): *C1=C(O)C([1*])=CC(C2=[O+]/C3=CC(O)=CC(O)=C3/C=C\2O[C@@H]2O[C@H](CO)[C@@H](O)[C@H](O)[C@H]2O)=C1.CC(C)(COP(=O)([O-])OP(=O)([O-])OC[C@H]1O[C@@H](N2C=NC3=C2N=CN=C3N)[C@H](O)[C@@H]1OP(=O)([O-])[O-])[C@@H](O)C(=O)NCCC(=O)NCCSC(=O)CC(=O)[O-]>>*C1=CC(C2=[O+]/C3=CC(O)=CC(O)=C3/C=C\2O[C@@H]2O[C@H](COC(=O)CC(=O)[O-])[C@@H](O)[C@H](O)[C@H]2O)=CC(*)=C1O.CC(C)(COP(=O)([O-])OP(=O)([O-])OC[C@H]1O[C@@H](N2C=NC3=C2N=CN=C3N)[C@H](O)[C@@H]1OP(=O)([O-])[O-])[C@@H](O)C(=O)NCCC(=O)NCCS
Status: approved, chemically balanced.
Gene Ontology function: GO:0033809 anthocyanin 6''-O-malonyltransferase activity
Cross-references: MetaCyc 2.3.1.171-RXN; KEGG R07255

Enzymes curated in Swiss-Prot (1 proteins, 1 organisms):
- Dahlia pinnata (Pinnate dahlia) (Dahlia variabilis): 3MAT, Malonyl-coenzyme A:anthocyanin 3-O-glucoside-6''-O-malonyltransferase (Q8GSN8; experimental; PMID:12481098)

Literature: PMID:12481098
